Defective Base Excision Repair Associated with NEIL1

Organism: Homo sapiens
Source: Reactome R-HSA-9616334

NEIL1 is an enzyme with dual DNA glycosylase and beta/delta lyase activity involved in base excision repair pathway (BER), the primary repair pathway for oxidative DNA damage. NEIL1 can detect and remove DNA damage resulting from oxidation of adenine, guanine and thymine, in the form of 4,6-diamino-5-formamidopyrimidine (FapyA), 2,6-diamino-4-hydroxy-5-formamidopyrimidine (FapyG), and thymine glycol (Tg), respectively. NEIL1 can also detect and remove dihydrouracil (DHU), which results from deamination of cytosine. Several low frequency NEIL1 polymorphisms, present in about 1% of general population in the United States have been reported. Different polymorphisms have different effects on NEIL1 function, and it was suggested that NEIL1 polymorphisms and NEIL1 deficiency or haploinsuficiency may be involved in predisposition to cancer and in metabolic syndrome (Roy et al. 2007, Vartanian et al. 2006, Sampath et al. 2011, Prakash et al. 2014). One polymorphism, NEIL1 G83D, is associated with primary sclerosing cholangitis and cholangiocarcinoma (Forsbring et al. 2009). NEIL1 G83D variant exhibits impaired DNA glycosylase activity towards different damaged DNA bases (Roy et al. 2007, Prakash et al. 2014) and induces genomic instability (Galick et al. 2017).
NEIL1 E28del, an in frame deletion variant of NEIL1 reported in gastric (stomach) cancer, where glutamate at position 28 is deleted, does not cleave Tg from damaged DNA (Shinmura et al. 2004).
NEIL1 Q282TER, a NEIL1 variant which lacks the putative nuclear localization signal (NLS), localizes to the cytosol and is therefore not able to access damaged DNA substrates, but its involvement in cancer is uncertain (Shinmura et al. 2015).
Reduced expression of NEIL1 and NEIL2 genes, accompanied with increased NEIL3 gene expression was detected in various cancers. NEIL1 gene silencing by promoter hypermethylation may be one of the underlying mechanisms for reduced NEIL1 expression in cancer (Shinmura et al. 2016).
Infection with the Hepatitis C virus (HCV) leads to decreased NEIL1 expression in liver cells, through an unknown mechanism (Pal et al. 2010).
Mice that are double knockout for Neil1 and Nthl1 genes accumulate DNA damage in the form of FapyA and FapyG and are more prone to development of lung adenocarcinoma than single Neil1 or Nthl1 gene knockouts (Chan et al. 2009). Another study reported that Neil1 knockout mice did not show a predisposition to tumour formation, and neither did double knockouts of Neil1 and Neil2, nor triple knockouts of Neil1, Neil2 and Neil3. Neil1 knockout mice are obese, consistent with the metabolic syndrome, but double knockouts of Neil1 and Neil2 do not display obesity (Rolseth et al. 2017).
PMID: 15319300, 21285402, 19346169, 26095805, 29156764, 17389588, 27042257, 28663564, 19443904, 20074151, 16446448, 24382305

Part of: Diseases of Base Excision Repair

Steps (the source gives no order):

1. Defective NEIL1 variants do not cleave Tg
Failed reaction: it does not take place, and no products form. Normal inputs: NEIL1 G83D,NEIL1 E28del:Tg-dsDNA
Compartment: nucleoplasm
NEIL1 G83D variant is a low frequency polymorphism, estimated to occur in ~1% of US population (Roy et al. 2007), and is associated with primary sclerosing cholangitis and cholangiocarcinoma (Forsbring et al. 2009). NEIL1 G83D does not cleave thymine glycol (Tg) from damaged DNA (Prakash et al. 2014).
NEIL1 E28del, an in-frame deletion variant of NEIL1 reported in gastric (stomach) cancer, where glutamate at position 28 is deleted, does not cleave Tg from damaged DNA (Shinmura et al. 2008).
Where:
  NEIL1 G83D,NEIL1 E28del:Tg-dsDNA = complex of Tg-dsDNA, NEIL G83D,NEIL1 E28del
  NEIL G83D,NEIL1 E28del = any of NEIL1 G83D, NEIL1 E28del
  NEIL1 E28del: with Deletion of residues 28 to 28
PMID: 15319300, 17389588, 19443904, 24382305

2. NEIL1 G83D does not cleave DHU
Failed reaction: it does not take place, and no products form. Normal inputs: NEIL1 G83D:DHU-dsDNA
Compartment: nucleoplasm
NEIL1 G83D variant is a low frequency polymorphism, estimated to occur in ~1% of US population (Roy et al. 2007), and is associated with primary sclerosing cholangitis and cholangiocarcinoma (Forsbring et al. 2009). NEIL G83D shows 3-8 fold reduced activity in excising DHU (dihydrouracil) from damaged DNA (Prakash et al. 2014).
Where:
  NEIL1 G83D:DHU-dsDNA = complex of DHU-dsDNA, NEIL1 G83D
PMID: 17389588, 19443904, 24382305

3. NEIL1 G83D does not cleave FapyA
Failed reaction: it does not take place, and no products form. Normal inputs: NEIL1 G83D:FapyA-dsDNA
Compartment: nucleoplasm
NEIL1 G83D variant is a low frequency polymorphism, estimated to occur in ~1% of US population (Roy et al. 2007), and is associated with primary sclerosing cholangitis and cholangiocarcinoma (Forsbring et al. 2009). NEIL1 G83D does not cleave FapyA from damaged DNA (Roy at al. 2007).
Where:
  NEIL1 G83D:FapyA-dsDNA = complex of FapyA-dsDNA, NEIL1 G83D
PMID: 17389588, 19443904

4. NEIL1 Q282TER does not translocate to the nucleus
Failed reaction: it does not take place, and no products form. Normal inputs: NEIL1 Q282*
Compartment: cytosol
A rare NEIL1 variant reported in the Japanese population results in a truncated NEIL1 protein, NEIL1 Q282TER, which lacks the putative nuclear localization signal (NLS). NEIL1 Q282TER localizes to the cytosol and, due to this mislocalization, is not able to access damaged DNA substrates. Several NEIL truncation mutations that remove the NLS have been reported in different cancer types and correlate with increased mutational loads, but they have not been functionally studied. NEIL1 Q282TER has not yet been associated with any specific cancer type or cancer predisposition, but is the only functionally studied NEIL1 truncation mutant that lacks the NLS (Shinmura et al. 2015).
PMID: 26095805

5. NEIL1 G83D does not cleave FapyG
Failed reaction: it does not take place, and no products form. Normal inputs: NEIL1 G83D:FapyG-dsDNA
Compartment: nucleoplasm
NEIL1 G83D variant is a low frequency polymorphism, estimated to occur in ~1% of US population (Roy et al. 2007), and is associated with primary sclerosing cholangitis and cholangiocarcinoma (Forsbring et al. 2009). NEIL G83D does not cleave FapyG from damaged DNA (Roy at al. 2007).
Where:
  NEIL1 G83D:FapyG-dsDNA = complex of FapyG-dsDNA, NEIL1 G83D
PMID: 17389588, 19443904

Genes (1): NEIL1